KRTAP1-3 (Homo sapiens): relations recorded in Comparative Toxicogenomics Database

KRTAP1-3 is affected by 17beta-estradiol [PMID 22574217]; 2,3,7,8-tetrachlorodibenzodioxine [PMID 21296121]; aflatoxin B1 [PMID 27153756]; benzo[a]pyrene [PMID 21714911, 22316170, 27901495]; cadmium atom [PMID 35301059]; copper(II) sulfate [PMID 19549813]; sodium arsenite [PMID 25493608]; valproic acid [PMID 29154799].